Relations of Homo sapiens SNX8 in PhosphoSitePlus, through Pathway Commons

SNX8 has its phosphorylation controlled by JAK1 [PMID 29180417].